EC 1.1.1.427: D-arabinose 1-dehydrogenase (NADP+) (BRENDA)
Reaction: D-arabinofuranose + NADP+ = D-arabinono-1,4-lactone + NADPH + H+
Class: Oxidoreductases > Acting on the CH-OH group of donors > With NAD+ or NADP+ as acceptor
Synonyms: adh-4, ARA, ARA1, Ara1p, AraDH, D-arabinose dehydrogenase, NADP(+)-dependent D-arabinose dehydrogenase, Sso1300
BRENDA pathways: d-xylose degradation; degradation of pentoses
KEGG pathways: Ascorbate and aldarate metabolism; Pentose and glucuronate interconversions
MetaCyc pathways: D-arabinose degradation III; D-arabinose degradation IV; D-xylose degradation IV; L-fucose degradation II; L-galactose degradation; dehydro-D-arabinono-1,4-lactone biosynthesis

Protein:
- Candida albicans, Candida albicans ATCC 10231, Saccharomyces cerevisiae, Saccharomyces cerevisiae BY4742, Saccharomyces cerevisiae YPH250 [Kim 1996a, Kim 1998, Gonzalez 2010, Kim 1996b, van Bergen 2006, Amako 2006]
- ARA1 (P38115); Saccharomyces cerevisiae [Hu 2013]
- araDH (Q97YM2); Saccharolobus solfataricus, Saccharolobus solfataricus P2 [Brouns 2007]

Natural substrates and products:
- D-arabinose + NAD(P)+ -> D-arabino-1,4-lactone + NAD(P)H; Saccharomyces cerevisiae [Kim 1998]

Substrates and products:
- enzyme in addition acts as a NADPH-dependent oxidoreductase producing meso-2,3-butanediol and (2S,3S)-2,3-butanediol from (R,S)-acetoin; Saccharomyces cerevisiae [Gonzalez 2010]
- the enzyme is specific for sugars with D-arabinose-type hydroxyl group stereo-configurations at C3 and C4. Negligible activity with D-glucose, D-galactose, D-fucose, L-arabinose and D-xylose; Saccharolobus solfataricus, Saccharolobus solfataricus P2 [Brouns 2007]
- the recombinant subunit ARA1p shows 0.5% activity with NAD+ compared to NADPH and has no activity with glycerol; Saccharomyces cerevisiae, Saccharomyces cerevisiae YPH250 [Amako 2006]
- (R/S)-acetoin + NADPH -> (2S,3S)-2,3-butanediol + NADP+ (Ara1p is as an oxidoreductase that can reduce racemic acetoin to meso-2,3-butanediol and (2S,3S)-2,3-butanediol in the presence of NADPH); Saccharomyces cerevisiae [Gonzalez 2010]
- 2,3-pentanedione + NADPH + H+ -> hydroxypentanone + NADP+; Saccharomyces cerevisiae, Saccharomyces cerevisiae BY4742 [van Bergen 2006]
- acetoin + NADP+ <=> diacetyl + NADPH + H+ (this back reaction only occurs at alkaline pH values (9.0-10.0)); Saccharomyces cerevisiae, Saccharomyces cerevisiae BY4742 [van Bergen 2006]
- D-arabinose + NAD+ -> D-arabinono-1,4-lactone + NADH + H+; Saccharolobus solfataricus, Saccharolobus solfataricus P2 [Brouns 2007]
- D-arabinose + NAD+ => D-arabinono-1,4-lactone + NADH; Saccharomyces cerevisiae [Kim 1998]
- D-arabinose + NADP+ -> D-arabinono-1,4-1actone + NADPH + H+; Candida albicans, Candida albicans ATCC 10231, Saccharomyces cerevisiae, Saccharomyces cerevisiae YPH250 [Kim 1996a, Kim 1996b, Amako 2006]
- D-arabinose + NADP+ -> D-arabinono-1,4-lactone + NADPH; Saccharomyces cerevisiae [Kim 1998]
- D-arabinose + NADP+ -> D-arabinono-1,4-lactone + NADPH + H+; Saccharomyces cerevisiae, Saccharolobus solfataricus, Saccharolobus solfataricus P2 [Kim 1998, Brouns 2007]
- D-lyxose + NADP+ -> ?; Saccharomyces cerevisiae, Saccharomyces cerevisiae YPH250 [Amako 2006]
- D-ribose + NADP+ -> D-ribonolactone + NADPH; Saccharolobus solfataricus [Brouns 2007]
- D-xylose + NADP+ -> D-xylonolactone + NADPH + H+; Saccharomyces cerevisiae [Kim 1998]
- diacetyl + NADPH + H+ <=> acetoin + NADP+; Saccharomyces cerevisiae, Saccharomyces cerevisiae BY4742 [van Bergen 2006]
- L-fucose + NADP+ -> 6-deoxy-L-galactono-1,4-lactone + NADPH + H+; Saccharomyces cerevisiae [Kim 1998]
- L-fucose + NADP+ -> ?; Candida albicans, Candida albicans ATCC 10231, Saccharomyces cerevisiae, Saccharomyces cerevisiae YPH250 [Kim 1996a, Kim 1996b, Amako 2006]
- L-fucose + NADP+ -> L-fuconolactone + NADPH + H+; Saccharolobus solfataricus, Saccharolobus solfataricus P2 [Brouns 2007]
- L-fucose + NADP+ -> L-fuconolactone + NADPH + H+ (with NADP+); Saccharomyces cerevisiae [Kim 1998]
- L-galactose + NADP+ -> ?; Candida albicans, Candida albicans ATCC 10231, Saccharomyces cerevisiae, Saccharomyces cerevisiae YPH250 [Kim 1996a, Kim 1996b, Amako 2006]
- L-galactose + NADP+ -> L-galactono-1,5-lactone + NADPH + H+; Saccharomyces cerevisiae [Kim 1998]
- L-galactose + NADP+ -> L-galactonolactone + NADPH; Saccharolobus solfataricus [Brouns 2007]
- L-gulose + NADP+ -> ?; Saccharomyces cerevisiae [Amako 2006]
- L-xylose + NADP+ -> ?; Candida albicans, Candida albicans ATCC 10231 [Kim 1996a, Kim 1996b]
- L-xylose + NADP+ -> ? (preferred substrate); Saccharomyces cerevisiae [Amako 2006]
- L-xylose + NADP+ -> L-xylono-1,4-lactone + NADPH; Saccharomyces cerevisiae [Kim 1998]
- methylglyoxal + NADPH + H+ -> ?; Saccharomyces cerevisiae, Saccharomyces cerevisiae BY4742 [van Bergen 2006]

Cofactors:
- NAD+ (the catalytic efficiency of NADP+ in combination with D-arabinose is 36-fold higher than that of NAD+); Saccharolobus solfataricus [Brouns 2007]
- NADP+; Candida albicans, Saccharomyces cerevisiae [Kim 1996a, Kim 1998, Kim 1996b]
- NADP+ (preferred cofactor); Saccharomyces cerevisiae [Amako 2006]
- NADP+ (the catalytic efficiency of NADP+ in combination with D-arabinose is 36-fold higher than that of NAD+); Saccharolobus solfataricus [Brouns 2007]
- NADPH; Saccharomyces cerevisiae [Hu 2013]
- NADPH (the enzyme specifically utilizes NADPH); Saccharomyces cerevisiae [van Bergen 2006]

Metals and ions:
- not influenced by Ca2+; Candida albicans [Kim 1996a, Kim 1996b]
- Zn2+ (contains two endogenous zinc ions per subunit.A zinc ion is bound in the loop that protrudes from the catalytic domain. This zinc is tetrahedrally coordinated by residues D94, C97, C100 and C108); Saccharolobus solfataricus [Brouns 2007]

Inhibitors (-):
- not inhibited by EDTA and dithiothreitol; Candida albicans [Kim 1996a, Kim 1996b]
- 4-chloromercuribenzoic acid (75% residual activity at 1 mM); Candida albicans [Kim 1996a, Kim 1996b]
- Cu2+ (69% residual activity at 1 mM); Candida albicans [Kim 1996a, Kim 1996b]
- Fe2+ (37% residual activity at 1 mM); Candida albicans [Kim 1996a, Kim 1996b]
- Hg2+ (complete inhibition at 1 mM); Candida albicans [Kim 1996a, Kim 1996b]
- Mg2+ (85% residual activity at 1 mM); Candida albicans [Kim 1996a, Kim 1996b]
- Mn2+ (87% residual activity at 1 mM); Candida albicans [Kim 1996a, Kim 1996b]
- N-ethylmaleimide (54% residual activity at 1 mM); Candida albicans [Kim 1996a, Kim 1996b]
- NADPH (NADPH inhibits the enzyme activity competitively with respect to NADP+); Candida albicans [Kim 1996a, Kim 1996b]
- Zn2+ (48% residual activity at 1 mM); Candida albicans [Kim 1996a, Kim 1996b]

IC50:
- 0.0786 mM for NADPH (at pH 8.0 and 30°C); Candida albicans [Kim 1996a, Kim 1996b]

KM:
- 0.014 mM for NADPH (at pH 7.0 and 25°C); Saccharomyces cerevisiae [van Bergen 2006]
- 0.038 mM for NADP+ (pH 7.5, 70°C, determined with 10 mM D-arabinose); Saccharolobus solfataricus [Brouns 2007]
- 0.0446 mM for NADP+ (with D-arabinose as cosubstrate, at pH 8.0 and 30°C); Candida albicans [Kim 1996a, Kim 1996b]
- 0.22 mM for L-fucose (pH 7.5, 70°C, determined with 0.4 mM NADP+); Saccharolobus solfataricus [Brouns 2007]
- 1.25 mM for NAD+ (pH 7.5, 70°C, determined with 10 mM D-arabinose); Saccharolobus solfataricus [Brouns 2007]
- 1.4 mM for D-arabinose (pH 7.5, 70°C, determined with 0.4 mM NADP+); Saccharolobus solfataricus [Brouns 2007]
- 110 mM for L-Xylose (recombinant subunit ARA1p, at pH 8.2 and 25°C); Saccharomyces cerevisiae [Amako 2006]
- 14.3 mM for methylglyoxal (at pH 7.0 and 25°C); Saccharomyces cerevisiae [van Bergen 2006]
- 160 mM for D-Lyxose (recombinant subunit ARA1p, at pH 8.2 and 25°C); Saccharomyces cerevisiae [Amako 2006]
- 161 mM for D-arabinose; Saccharomyces cerevisiae [Kim 1998]
- 180 mM for L-galactose; Saccharomyces cerevisiae [Kim 1998]
- 210 mM for L-gulose (recombinant subunit ARA1p, at pH 8.2 and 25°C); Saccharomyces cerevisiae [Amako 2006]
- 220 mM for D-arabinose (recombinant subunit ARA1p, at pH 8.2 and 25°C); Saccharomyces cerevisiae [Amako 2006]
- 24 mM for L-Xylose; Saccharomyces cerevisiae [Kim 1998]
- 28.9 mM for L-fucose (at pH 8.0 and 30°C); Candida albicans [Kim 1996a, Kim 1996b]
- 29.2 mM for D-arabinose (at pH 8.0 and 30°C); Candida albicans [Kim 1996a, Kim 1996b]
- 310 mM for L-fucose (recombinant subunit ARA1p, at pH 8.2 and 25°C); Saccharomyces cerevisiae [Amako 2006]
- 330 mM for L-galactose (recombinant subunit ARA1p, at pH 8.2 and 25°C); Saccharomyces cerevisiae [Amako 2006]
- 37.1 mM for L-Xylose (at pH 8.0 and 30°C); Candida albicans [Kim 1996a, Kim 1996b]
- 4.2 mM for 2,3-Pentanedione (at pH 7.0 and 25°C); Saccharomyces cerevisiae [van Bergen 2006]
- 7.7 mM for diacetyl (at pH 7.0 and 25°C); Saccharomyces cerevisiae [van Bergen 2006]
- 91.3 mM for L-galactose (at pH 8.0 and 30°C); Candida albicans [Kim 1996a, Kim 1996b]
- 98 mM for L-fucose; Saccharomyces cerevisiae [Kim 1998]

kcat:
- 3.7 s-1 for NADPH (at pH 7.0 and 25°C); Saccharomyces cerevisiae [van Bergen 2006]
- 4.4 s-1 for methylglyoxal (at pH 7.0 and 25°C); Saccharomyces cerevisiae [van Bergen 2006]
- 5.9 s-1 for 2,3-Pentanedione (at pH 7.0 and 25°C); Saccharomyces cerevisiae [van Bergen 2006]
- 53.2 s-1 for L-galactose (at pH 8.0 and 30°C); Candida albicans [Kim 1996a, Kim 1996b]
- 6.9 s-1 for diacetyl (at pH 7.0 and 25°C); Saccharomyces cerevisiae [van Bergen 2006]
- 63.4 s-1 for L-Xylose (at pH 8.0 and 30°C); Candida albicans [Kim 1996a, Kim 1996b]
- 68.2 s-1 for D-arabinose (at pH 8.0 and 30°C); Candida albicans [Kim 1996a, Kim 1996b]
- 69.5 s-1 for L-fucose (at pH 8.0 and 30°C); Candida albicans [Kim 1996a, Kim 1996b]

kcat/KM:
- 0.3 mM-1 s-1 for methylglyoxal (at pH 7.0 and 25°C); Saccharomyces cerevisiae [van Bergen 2006]
- 0.58 mM-1 s-1 for L-galactose (at pH 8.0 and 30°C); Candida albicans [Kim 1996b]
- 0.9 mM-1 s-1 for diacetyl (at pH 7.0 and 25°C); Saccharomyces cerevisiae [van Bergen 2006]
- 1.41 mM-1 s-1 for 2,3-Pentanedione (at pH 7.0 and 25°C); Saccharomyces cerevisiae [van Bergen 2006]
- 1.71 mM-1 s-1 for L-Xylose (at pH 8.0 and 30°C); Candida albicans [Kim 1996b]
- 10.6 mM-1 s-1 for D-arabinose (pH 7.5, 70°C, determined with 0.4 mM NADP+); Saccharolobus solfataricus [Brouns 2007]
- 14.5 mM-1 s-1 for NAD+ (pH 7.5, 70°C, determined with 10 mM D-arabinose); Saccharolobus solfataricus [Brouns 2007]
- 2.34 mM-1 s-1 for D-arabinose (at pH 8.0 and 30°C); Candida albicans [Kim 1996b]
- 2.4 mM-1 s-1 for L-fucose (at pH 8.0 and 30°C); Candida albicans [Kim 1996b]
- 257 mM-1 s-1 for NADPH (at pH 7.0 and 25°C); Saccharomyces cerevisiae [van Bergen 2006]
- 525 mM-1 s-1 for NADP+ (pH 7.5, 70°C, determined with 10 mM D-arabinose); Saccharolobus solfataricus [Brouns 2007]
- 67 mM-1 s-1 for L-fucose (pH 7.5, 70°C, determined with 0.4 mM NADP+); Saccharolobus solfataricus [Brouns 2007]

Specific activity:
- 101 µmol/min/mg; Saccharomyces cerevisiae [Kim 1998]

Function:
- malfunction (an enzyme-deficient mutant shows increased susceptibility to H2O2 and diamide but not to menadione or tert-butylhydroperoxide); Saccharomyces cerevisiae [Amako 2006]
- malfunction (enzyme knockout mutants exhibit a decreased growth rate phenotype in media containing diacetyl); Saccharomyces cerevisiae [van Bergen 2006]

Localisation:
- cytoplasm; Saccharomyces cerevisiae [Kim 1998]
- cytosol; Candida albicans, Saccharomyces cerevisiae [Kim 1996a, Kim 1996b, van Bergen 2006]

Subunits:
- dimer (1 * 39000 + 1 * 40000, SDS-PAGE); Saccharomyces cerevisiae [Kim 1998]
- heterodimer (1 * 40000 + 1 * 39000, SDS-PAGE); Saccharomyces cerevisiae [Amako 2006]
- heterodimer (1 * 40000 + 1 + 39000, SDS-PAGE); Saccharomyces cerevisiae [Kim 1998]
- homodimer (2 * 40000, SDS-PAGE); Saccharomyces cerevisiae [van Bergen 2006]
- homotetramer; Saccharolobus solfataricus [Brouns 2007]
- monomer (1 * 42000, SDS-PAGE); Candida albicans [Kim 1996a, Kim 1996b]

Molecular weight:
- 39000 Da (1 * 39000 + 1 * 40000, SDS-PAGE); Saccharomyces cerevisiae [Kim 1998]
- 40000 Da (1 * 39000 + 1 * 40000, SDS-PAGE); Saccharomyces cerevisiae [Kim 1998]
- 40000 Da (1 * 40000 + 1 + 39000, SDS-PAGE); Saccharomyces cerevisiae [Kim 1998]
- 41000 Da (gel filtration); Candida albicans [Kim 1996a, Kim 1996b]
- 72000-75000 Da (gel filtration); Saccharomyces cerevisiae [Amako 2006]
- 74000 Da (gel filtration); Saccharomyces cerevisiae [Kim 1998]
- 75000-80000 Da (gel filtration); Saccharomyces cerevisiae [van Bergen 2006]

pH optimum:
- 10; Saccharomyces cerevisiae [Kim 1998]
- 4.5-5 (pH optimum for the diacetyl reduction reaction); Saccharomyces cerevisiae [van Bergen 2006]
- 7.5 (assay at); Saccharolobus solfataricus [Brouns 2007]
- 8; Candida albicans [Kim 1996a, Kim 1996b]
- 8.2; Saccharolobus solfataricus [Brouns 2007]
- 9; Saccharomyces cerevisiae [Amako 2006]

pH range:
- 7.1-9.1 (pH 7.1: about 40% of maximal activity, pH 9.1: about 60% of maximal activity, pH 9.5: about 30% of maximal activity); Saccharolobus solfataricus [Brouns 2007]

Temperature optimum:
- 30 °C; Candida albicans, Saccharomyces cerevisiae [Kim 1996a, Kim 1998, Kim 1996b]
- 30 °C (assay at); Saccharomyces cerevisiae [Kim 1998]
- 70 °C (assay at); Saccharolobus solfataricus [Brouns 2007]
- 91 °C; Saccharolobus solfataricus [Brouns 2007]

Temperature range:
- 70-100 °C (70°C: about 40% of maximal activity, 100°C: about 90% of maximal activity); Saccharolobus solfataricus [Brouns 2007]

pI:
- 5 (isoelectric focusing); Candida albicans [Kim 1996a, Kim 1996b]

pH stability:
- 4.5-7.5 (the enzyme is relatively stable from pH 4.5 to 7.5 after 24 h incubation); Candida albicans [Kim 1996a, Kim 1996b]

Thermal stability:
- 35-50 °C (the enzyme loses 50% of its activity at 35°C for 60 min and is completely inactivated at 50°C in 30 min); Candida albicans [Kim 1996a, Kim 1996b]
- 85 °C (half-life: 42 min); Saccharolobus solfataricus [Brouns 2007]
- 90 °C (half-life: 26 min); Saccharolobus solfataricus [Brouns 2007]

Stability:
- prolonged storage at 4°C, freezing and thawing, and lyophilisation of enzyme solutions result in significant losses of the enzyme activity; Candida albicans [Kim 1996a, Kim 1996b]

Storage:
- -20°C, 20% (v/v) glycerol, at least 2 months, no loss of activity; Candida albicans [Kim 1996a, Kim 1996b]

Crystal structure:
- crystal structure at 2 A resolution; Saccharomyces cerevisiae [Hu 2013]
- the structure is solved to a resolution of 1.80 A by single-wavelength anomalous diffraction and phased using the two endogenous zinc ions per subunit. The structure reveals a catalytic and cofactor binding domain; Saccharolobus solfataricus [Brouns 2007]

Cloning:
- expressed in Escherichia coli as a His-tagged fusion protein; Saccharomyces cerevisiae [Gonzalez 2010]
- expressed in Escherichia coli BL21(DE3) cells; Saccharomyces cerevisiae [Amako 2006]
- expressed in Escherichia coli ER2566 cells; Saccharomyces cerevisiae [van Bergen 2006]

Purification:
- ammonium sulfate precipitation, DEAE-Sepharose A-50, Sephacryl S-200, Cibacron blue and phenyl-Sepharose CL-4B chromatographies; Candida albicans [Kim 1996a, Kim 1996b]
- Ni-NTA column chromatography; Saccharomyces cerevisiae [van Bergen 2006, Amako 2006]
- partial; Saccharomyces cerevisiae [Gonzalez 2010]
- using Ni-NTA chromatography; Saccharomyces cerevisiae [Gonzalez 2010]

Names used:
- ARA; Saccharomyces cerevisiae [Amako 2006]
- ARA1; Saccharomyces cerevisiae [Hu 2013, van Bergen 2006]
- Ara1p; Saccharomyces cerevisiae [Gonzalez 2010, van Bergen 2006]
- Ara1p (subunit); Saccharomyces cerevisiae [Amako 2006]
- AraDH; Saccharolobus solfataricus [Brouns 2007]
- D-arabinose dehydrogenase; Candida albicans, Saccharomyces cerevisiae [Kim 1996a, Gonzalez 2010, Kim 1996b, van Bergen 2006]
- NADP(+)-dependent D-arabinose dehydrogenase; Saccharomyces cerevisiae [Amako 2006]

kcat/KM Value [1/(mM*s)]:
- 0.58 (at pH 8.0 and 30°C); Candida albicans [Kim 1996a]
- 1.71 (at pH 8.0 and 30°C); Candida albicans [Kim 1996a]
- 2.34 (at pH 8.0 and 30°C); Candida albicans [Kim 1996a]
- 2.4 (at pH 8.0 and 30°C); Candida albicans [Kim 1996a]

References:
[Kim 1996a] Kim, S.T.; Huh, W.K.; Kim, J.Y.; Hwang, S.W.; Kang, S.O. D-Arabinose dehydrogenase and biosynthesis of erythroascorbic acid in Candida albicans (1996), Biochim. Biophys. Acta, 1297, 1-8.
[Kim 1998] Kim, S.T.; Huh, W.K.; Lee, B.H.; Kang, S.O. D-Arabinose dehydrogenase and its gene from Saccharomyces cerevisiae (1998), Biochim. Biophys. Acta, 1429, 29-39.
[Brouns 2007] Brouns, S.J.; Turnbull, A.P.; Willemen, H.L.; Akerboom, J.; van der Oost, J. Crystal structure and biochemical properties of the D-arabinose dehydrogenase from Sulfolobus solfataricus (2007), J. Mol. Biol., 371, 1249-1260.
[Gonzalez 2010] Gonzalez, E.; Fernandez, M.R.; Marco, D.; Calam, E.; Sumoy, L.; Pares, X.; Dequin, S.; Biosca, J.A. Role of Saccharomyces cerevisiae oxidoreductases Bdh1p and Ara1p in the metabolism of acetoin and 2,3-butanediol (2010), Appl. Environ. Microbiol., 76, 670-679.
[Hu 2013] Hu, X.Q.; Guo, P.C.; Ma, J.D.; Li, W.F. Structures of Saccharomyces cerevisiae d-arabinose dehydrogenase Ara1 and its complex with NADPH implications for cofactor-assisted substrate recognition (2013), Acta Crystallogr. Sect. F, 69, 1190-1195 .
[Kim 1996b] Kim, S.T.; Huh, W.K.; Kim, J.Y.; Hwang, S.W.; Kang, S.O. D-arabinose dehydrogenase and biosynthesis of erythroascorbic acid in Candida albicans (1996), Biochim. Biophys. Acta, 1297, 1-8 .
[van Bergen 2006] van Bergen, B.; Strasser, R.; Cyr, N.; Sheppard, J.D.; Jardim, A. alpha,beta-Dicarbonyl reduction by Saccharomyces D-arabinose dehydrogenase (2006), Biochim. Biophys. Acta, 1760, 1636-1645 .
[Amako 2006] Amako, K.; Fujita, K.; Iwamoto, C.; Sengee, M.; Fuchigami, K.; Fukumoto, J.; Ogishi, Y.; Kishimoto, R.; Goda, K. NADP(+)-dependent D-arabinose dehydrogenase shows a limited contribution to erythroascorbic acid biosynthesis and oxidative stress resistance in Saccharomyces cerevisiae (2006), Biosci. Biotechnol. Biochem., 70, 3004-3012 .